RHEA:45288: 2-(5Z,8Z,11Z,14Z-eicosatetraenoyl)-glycerol + 2 O2 = 2-glyceryl-prostaglandin G2

Left side:
- 2-(5Z,8Z,11Z,14Z-eicosatetraenoyl)-glycerol [2-arachidonoylglycerol]: CHEBI:52392; formula C23H38O4, charge 0; SMILES CCCCC/C=C\C/C=C\C/C=C\C/C=C\CCCC(=O)OC(CO)CO
- 2 x O2 [dioxygen]: CHEBI:15379; formula O2, charge 0; SMILES O=O
Right side:
- 2-glyceryl-prostaglandin G2 [prostaglandin G2 2-glyceryl ester]: CHEBI:85165; formula C23H38O8, charge 0; SMILES CCCCC[C@@H](/C=C/[C@@H]1[C@@H](C/C=C\CCCC(=O)OC(CO)CO)[C@@H]2C[C@H]1OO2)OO
Reaction SMILES (left to right): [H]C(CO)(CO)OC(=O)CCC/C=C\C/C=C\C/C=C\C/C=C\CCCCC.O=O.O=O>>CCCCC[C@@H](/C=C/[C@@H]1[C@@H](C/C=C\CCCC(=O)OC(CO)CO)[C@@H]2C[C@H]1OO2)OO
Status: approved, chemically balanced.

Enzymes curated in Swiss-Prot (9 proteins, 9 organisms):
- Homo sapiens (Human): PTGS2, Prostaglandin G/H synthase 2 (P35354; physiological direction left-to-right; experimental; PMID:22942274)
- Mus musculus (Mouse): Ptgs2, Prostaglandin G/H synthase 2 (Q05769; physiological direction left-to-right; experimental; PMID:12244105, PMID:22942274)
- Bos taurus (Bovine): PTGS2, Prostaglandin G/H synthase 2 (O62698; physiological direction left-to-right; by similarity)
- Cavia porcellus (Guinea pig): PTGS2, Prostaglandin G/H synthase 2 (P70682; physiological direction left-to-right; by similarity)
- Equus caballus (Horse): PTGS2, Prostaglandin G/H synthase 2 (O19183; physiological direction left-to-right; by similarity)
- Neogale vison (American mink) (Mustela vison): PTGS2, Prostaglandin G/H synthase 2 (O62725; physiological direction left-to-right; by similarity)
- Oryctolagus cuniculus (Rabbit): PTGS2, Prostaglandin G/H synthase 2 (O02768; physiological direction left-to-right; by similarity)
- Ovis aries (Sheep): PTGS2, Prostaglandin G/H synthase 2 (P79208; physiological direction left-to-right; by similarity)
- Rattus norvegicus (Rat): Ptgs2, Prostaglandin G/H synthase 2 (P35355; physiological direction left-to-right; by similarity)

Literature: PMID:22942274, PMID:12244105
